MNXR116937: RXN-11433.c

Reaction: (Z)-1-(L-cysteinylglycin-S-yl)-N-hydroxy-omega-(methylsulfanyl)heptan-1-imine + L-glutamate = (Z)-1-(glutathion-S-yl)-N-hydroxy-omega-(methylsulfanyl)heptan-1-imine + H2O
Mass and charge balanced.
Compounds:
- (Z)-1-(L-cysteinylglycin-S-yl)-N-hydroxy-omega-(methylsulfanyl)heptan-1-imine (MNXM10428; metacycM:CPD-12400), C13H25N3O4S2, charge 0, SMILES CSCCCCCC/C(=N/O)SC[C@H]([NH3+])C(=O)NCC(=O)[O-]
- L-glutamate (MNXM741173; chebi:29985), C5H8NO4, charge -1, SMILES [NH3+][C@@H](CCC(=O)[O-])C(=O)[O-]
- (Z)-1-(glutathion-S-yl)-N-hydroxy-omega-(methylsulfanyl)heptan-1-imine (MNXM10429; metacycM:CPD-12399), C18H31N4O7S2, charge -1, SMILES CSCCCCCC/C(=N/O)SC[C@H](NC(=O)CC[C@H]([NH3+])C(=O)[O-])C(=O)NCC(=O)[O-]
- H2O (WATER; mnx:WATER), H2O, charge 0, SMILES [H]O[H]
EC numbers: 3.4.19.16 (glucosinolate gamma-glutamyl hydrolase)

The same reaction in each source database:
- MetaCyc RXN-11433: (Z)-1-(glutathion-S-yl)-N-hydroxy-omega-(methylsulfanyl)heptan-1-imine + H2O => (Z)-1-(L-cysteinylglycin-S-yl)-N-hydroxy-omega-(methylsulfanyl)heptan-1-imine + L-glutamate
- ModelSEED rxn21822 (RXN-11433.c): H2O + 7-methylthioheptylhydroximoyl-glutathione = L-Glutamate + 7-methylthioheptylhydroximoyl-cysteinylglycine
